Caption: Biosynthetic pathway of PAs: (A) Basic chemical structure of flavan-3-ols. Flavan-3-ols have two benzene rings and one heterocyclic benzopyran ring. (B) A schematic diagram with chemical structures of flavanol compounds. Triangles indicate the species-specific enzymes involved in each biosynthetic pathway. The green triangle shows the enzymes that exist in all of our target species (); exceptionally, the LAR* gene, which catalyzes (2R, 3S)-flavanols such as catechin, was not identified in A. thaliana. A blue or red triangle indicates the enzyme that is present in grape, blueberry, and tea plant, or strawberry and almond, respectively. The names of the metabolites have been colored based on their hydroxyl pattern on the B-ring, and the black, orange, and pink designate 3′4′-dihydroxyl, 4′-hydroxyl, and 4′5′6′-trihydroxyl patterns, respectively. PAs: proanthocyanidins; ANR: anthocyanidin reductase; ANS: anthocyanidin synthase; LAR: leucoanthocyanidin reductase; F3′H: flavonoid 3′-hydroxylase; F3′5′H: flavonoid 3′,5′-hydroxylase; DFR: dihydroflavonol.
Paper: Biosynthetic Pathway of Proanthocyanidins in Major Cash Crops. Insu Lim, et al. Plants (Basel). 2021 Sep;10(9):1792. PMC8472070, F1
Pathway figure: Biosynthetic Pathway of Proanthocyanidins in Major Cash Crops
